Regulated entity: SOX2/POU5F1
Type: complex
Organism: Homo sapiens
Identifier: SIGNOR-C73
Members: SOX2, POU5F1

Curated causal relations that act on it:
1. POU5F1 (POU domain, class 5, transcription factor 1) is a component of SOX2/POU5F1 (complex).
  Evidence (PMID 7590241; Homo sapiens): Sox2 can form a ternary complex with either the ubiquitous oct-1 or the embryonic-specific oct-3 protein on fgf-4 enhancer dna sequences. However, only the sox2/oct-3 complex is able to promote transcriptional activation.
2. SOX2 (Transcription factor SOX-2) is a component of SOX2/POU5F1 (complex).
  Evidence (PMID 7590241; Homo sapiens): Sox2 can form a ternary complex with either the ubiquitous oct-1 or the embryonic-specific oct-3 protein on fgf-4 enhancer dna sequences. However, only the sox2/oct-3 complex is able to promote transcriptional activation.